Organism: Halobacterium salinarum (strain ATCC 700922 / JCM 11081 / NRC-1) (Halobacterium halobium)

Sub-pathway: FMN from riboflavin (CTP route)
Step 1 of 1: Riboflavin kinase, gene ribK (VNG_2126C), UniProt Q9HNF4, EC 2.7.1.161
  riboflavin + CTP = CDP + FMN + H(+) [RHEA:25021]
  Cofactors: Mg(2+)
  Function: Catalyzes the CTP-dependent phosphorylation of riboflavin (vitamin B2) to form flavin mononucleotide (FMN).

Pathway: FMN biosynthesis (cofactor biosynthesis) in Halobacterium salinarum (strain ATCC 700922 / JCM 11081 / NRC-1) (Halobacterium halobium).
